Text mining of the figure suggests these Homo sapiens genes: MTG2, MTG1, MRM2, MT-TA, NSUN4, AFG3L2, DDX28, SPG7, SS3, RBFA

Caption: Mitoribosome assembly lines. Assembly pathway of the (A) mitochondrial large subunit (SSU) and (B) mitochondrial small subunit (SSU). The assembly pathways for the bacterial subunits are presented as a reference. Only some ribosome biogenetic factors are included. The assembly stage at which they act is depicted only approximately.
Paper: Mitochondrial ribosome assembly in health and disease. Dasmanthie De Silva, et al. Cell Cycle. 2015 Jul 18;14(14):2226-2250. PMC4615001, F2
Pathway figure: Mitoribosome assembly lines
